Mammalian MAPK signaling pathways
The mitogen-activated protein kinome from Anopheles gambiae: identification, phylogeny and functional characterization of the ERK, JNK and p38 MAP kinases. Ashley A Horton, et al. BMC Genomics. 2011;12:574-574. PMC3233564, F3

An overview of mammalian MAPK signaling pathways. This signaling diagram was adapted from the KEGG Pathway Database [] updated with information from current literature [,]. OMNIGRAFFLE (The Omni Group, Seattle, WA) was used for drawing and layout. Signaling flows from left to right with ligands and receptors, followed by MAP4Ks, MAP3Ks, MAP2Ks and MAPKs. Orthologs identified in the genome of An. gambiae are shown in red. As shown in the legend on the right, arrows indicate directed interactions, e.g., phosphorylation, whereas lines indicate binding interactions. Indirect interactions are shown using dashed lines. Boxes are used to indicate sets of targets that share a common set of inputs or outputs.

Text mining of the figure suggests these Homo sapiens genes: MAX, MAF, TRAF2
